# CFH
Type: protein
Organism: Homo sapiens
Identifier: P08603
Protein name: Complement factor H

Targets:
- CFH up-regulates the activity of CFI by binding. PMID 26806831
- CFH down-regulates the activity of C3 by binding. PMID 19050261
- CFH down-regulates the activity of CFB by binding. PMID 19050261
- CFH down-regulates the activity of CRP by binding. PMID 26961257